Organism: Mus musculus

Ligands in cell-cell communication lists:
1. Sdc1 (Syndecan-1): listed by CellChatDB v2, ConnectomeDB2025, OmniPath ligrecextra; ADGRA signalling; cell-cell contact; inferred from the human pair; PMID 31462748, 30477585
2. Sdc2 (Syndecan-2): listed by CellChatDB v2, ConnectomeDB2025, OmniPath ligrecextra; ADGRA signalling; cell-cell contact; inferred from the human pair; PMID 31462748, 30477585
3. Wnt7a (Protein Wnt-7a): listed by CellTalkDB, ConnectomeDB2025; inferred from the human pair; PMID 25373781, 28289266, 30304675
4. Wnt7b (Protein Wnt-7b): listed by CellTalkDB, ConnectomeDB2025; inferred from the human pair; PMID 25373781, 28289266, 30304675
5. Itgav+Itgb3: listed by CellChatDB v2; ADGRA signalling; cell-cell contact; PMID 31462748

Receptor: Adgra2
Protein name: Adhesion G protein-coupled receptor A2